Left side:
- sn-glycerol 3-phosphocholine [choline alfoscerate]: CHEBI:16870; formula C8H20NO6P, charge 0; SMILES C[N+](C)(C)CCOP(=O)([O-])OC[C@H](O)CO
- (9Z)-octadecenoyl-CoA [oleoyl-CoA(4−)]: CHEBI:57387; formula C39H64N7O17P3S, charge -4; SMILES CCCCCCCC/C=C\CCCCCCCC(=O)SCCNC(=O)CCNC(=O)[C@H](O)C(C)(C)COP(=O)([O-])OP(=O)([O-])OC[C@H]1O[C@@H](n2cnc3c(N)ncnc32)[C@H](O)[C@@H]1OP(=O)([O-])[O-]
Right side:
- (9Z-octadecenoyl)-sn-glycero-3-phosphocholine [oleoyl-sn-glycero-3-phosphocholine]: CHEBI:76083; formula C26H52NO7P, charge 0; SMILES *OC[C@H](COP(=O)([O-])OCC[N+](C)(C)C)O*
- CoA [coenzyme A(4−)]: CHEBI:57287; formula C21H32N7O16P3S, charge -4; SMILES CC(C)(COP(=O)([O-])OP(=O)([O-])OC[C@H]1O[C@@H](n2cnc3c(N)ncnc32)[C@H](O)[C@@H]1OP(=O)([O-])[O-])[C@@H](O)C(=O)NCCC(=O)NCCS
Reaction SMILES (left to right): C[N+](C)(C)CCOP(=O)([O-])OC[C@H](O)CO.CCCCCCCC/C=C\CCCCCCCC(=O)SCCNC(=O)CCNC(=O)[C@H](O)C(C)(C)COP(=O)([O-])OP(=O)([O-])OC[C@H]1O[C@@H](N2C=NC3=C2N=CN=C3N)[C@H](O)[C@@H]1OP(=O)([O-])[O-]>>*OC[C@]([H])(COP(=O)([O-])OCC[N+](C)(C)C)O*.CC(C)(COP(=O)([O-])OP(=O)([O-])OC[C@H]1O[C@@H](N2C=NC3=C2N=CN=C3N)[C@H](O)[C@@H]1OP(=O)([O-])[O-])[C@@H](O)C(=O)NCCC(=O)NCCS
Status: approved, chemically balanced.

Enzymes curated in Swiss-Prot (3 proteins, 3 organisms):
- Arabidopsis thaliana (Mouse-ear cress): GPC1, Glycerophosphocholine acyltransferase 1 (Q9FJB4; physiological direction left-to-right; experimental; PMID:27758859)
- Ricinus communis (Castor bean): GPC1, Glycerophosphocholine acyltransferase 1 (B9RK42; physiological direction left-to-right; experimental; PMID:27758859)
- Saccharomyces cerevisiae (strain ATCC 204508 / S288c) (Baker's yeast): GPC1, Glycerophosphocholine acyltransferase 1 (P48236; physiological direction left-to-right; experimental; PMID:27758859)

Literature: PMID:27758859

These participants make up RHEA:56168: sn-glycerol 3-phosphocholine + (9Z)-octadecenoyl-CoA = (9Z-octadecenoyl)-sn-glycero-3-phosphocholine + CoA
Specific form of: sn-glycerol 3-phosphocholine + an acyl-CoA = a monoacyl-sn-glycero-3-phosphocholine + CoA (RHEA:58460)
